Inversin functions as a switch between the canonical Wnt and non-canonical Wnt/PCP pathways
Various facets of vertebrate cilia: motility, signaling, and role in adult neurogenesis. Shihhui Huang, et al. Proc Jpn Acad Ser B Phys Biol Sci. 2009 Oct;85(8):324-336. PMC3621569, F3

Inversin functions as a switch between the canonical Wnt and non-canonical Wnt/PCP pathways. Inversin (Inv) is localized to the basal body, where it can interact with cytoplasmic but not membranous Dishevelled (Dvl) and promote its degradation. The degradation of cytoplasmic Dishevelled blocks transduction of the canonical Wnt pathway. Membrane-bound Dishevelled then switches on the non-canonical Wnt/PCP signaling.

Candidate Homo sapiens genes, from OCR of the figure and alias matching: LRP6, LRP5, VANGL2, RHOA, GSK3B, CTNNB1, APC
